# Purine regulon

Organism: Clostridium perfringens ATCC 13124
Source: RegPrecise 3
Regulator type: RNA regulatory element
Size: 5 genes in 4 operons
Method: comparative genomics reconstruction; positions are relative to the first gene's start codon

Regulated operons:
Operon add
  Element: AAATAAAAAATAAAT... at -213 (score 77.2)
  add (CPF_2829): Adenosine deaminase (EC 3.5.4.4)
Operon guaB-guaA
  Element: CAAAACGGAATATAA... at -286 (score 69)
  guaB (CPF_2558): Inosine-5'-monophosphate dehydrogenase (EC 1.1.1.205)
  guaA (CPF_2557): GMP synthase [glutamine-hydrolyzing] (EC 6.3.5.2)
Operon pbuX
  Element: ATAAGTGTATTAAAT... at -361 (score 75.7)
  pbuX (CPF_0385): Uracil-xanthine permease
Operon xpt
  Element: TATGTACTTATATAA... at -339 (score 70.7)
  xpt (CPF_0319): Xanthine phosphoribosyltransferase (EC 2.4.2.22)

Biological process: Purine metabolism
Effector: Adenine; Guanine
Regulator family: RF00167
Regulog: Purine - Clostridiaceae
